MNXR180210: TR_met698_c_m

Reaction: 3-Oxo-OPC6-CoA [side 1] = 3-Oxo-OPC6-CoA [side 2]
Mass and charge balanced. Transport between compartments.
Compounds:
- 3-Oxo-OPC6-CoA (MNXM731112; keggC:C16334), C37H58N7O19P3S, charge 0, SMILES CC/C=C\C[C@@H]1C(=O)CC[C@@H]1CCCC(=O)CC(=O)SCCNC(=O)CCNC(=O)[C@H](O)C(C)(C)COP(=O)(O)OP(=O)(O)OC[C@H]1O[C@@H](N2C=NC3=C2N=CN=C3N)[C@H](O)[C@@H]1OP(=O)(O)O

The same reaction in each source database:
- ModelSEED rxn32741 (TR_met698_c_m): OPC6-3-ketoacyl-CoA [inside] = OPC6-3-ketoacyl-CoA [outside]
- ModelSEED rxn32751 (TR_met698_c_x): OPC6-3-ketoacyl-CoA [inside] = OPC6-3-ketoacyl-CoA [outside]
